1-18:3-2-18:1-phosphatidylcholine (cpd25039) in ModelSEED biochemistry

formula C44H80NO8P, charge 0, mass 781.0; SMILES CC/C=C\C/C=C\C/C=C\CCCCCCCC(=O)OC[C@H](COP(=O)([O-])OCC[N+](C)(C)C)OC(=O)CCCCCCC/C=C\CCCCCCCC; InChIKey LPDGUCIMNBNWEJ-BXZVQSHESA-N

Synonyms: 1-alpha-linolenoyl-2-oleoyl-phosphatidylcholine; 18:3-18:1-PC; phosphatidylcholine (1-18:3-2-18:1)

MetaCyc CPD-8089

Formed in:
- H2O [inside] + ATP [inside] + 1-18:3-2-18:1-phosphatidylcholine [inside] => ADP [inside] + Phosphate [inside] + H+ [inside] + 1-18:3-2-18:1-phosphatidylcholine [outside] (rxn18216, EC 3.6.3.1)
- 1-18:2-2-18:1-phosphatidylcholine <=> 2 H+ + 1-18:3-2-18:1-phosphatidylcholine (rxn22852, EC 1.14.99.-)
- O2 + 2 H+ + 1-18:2-2-18:1-phosphatidylcholine + 2 FERROCYTOCHROME-B5 <=> 2 H2O + 1-18:3-2-18:1-phosphatidylcholine + 2 FERRICYTOCHROME-B5 (rxn40623, EC 1.14.19.25)
Consumed in:
- 1-18:3-2-18:1-phosphatidylcholine <=> 2 H+ + 1-18:3-2-18:2-phosphatidylcholine (rxn22853, EC 1.14.99.-)
- O2 + 2 H+ + 1-18:3-2-18:1-phosphatidylcholine + 2 FERROCYTOCHROME-B5 <=> 2 H2O + 1-18:3-2-18:2-phosphatidylcholine + 2 FERRICYTOCHROME-B5 (rxn43147)